dolichylphosphate-glucose phosphodiesterase
EC 3.1.4.48
Class: Hydrolases > Acting on ester bonds > Phosphoric-diester hydrolases
Systematic name: dolichyl-beta-D-glucosyl-phosphate dolichylphosphohydrolase
Also called: dolichol phosphoglucose phosphodiesterase; Dol-P-Glc phosphodiesterase

Reaction
* dolichyl beta-D-glucosyl phosphate + H2O = dolichyl phosphate + D-glucose

Reactions in KEGG
* Dolichyl beta-D-glucosyl phosphate + H2O <=> Dolichyl phosphate + D-Glucose (R01006)

Substrates
* dolichyl beta-D-glucosyl phosphate; H2O

Products
* dolichyl phosphate; D-glucose

Pathways
* N-Glycan biosynthesis (map00510)
* Metabolic pathways (map01100)

History
* EC 3.1.4.48 created 1989

References
* Crean EV. Synthesis and degradation of dolichyl phosphoryl glucose by the cellular slime mold, Dictyostelium discoideum. Biochim Biophys Acta 792:149-157 (1984)
